Proposed positive feedback loop for the regulation of PI3K/Akt and GnT‐V to promote HCC metastasis
N‐glycosylation by N‐acetylglucosaminyltransferase V enhances the interaction of CD147/basigin with integrin β1 and promotes HCC metastasis. Jian Cui, et al. J Pathol. 2018 May;245(1):41-52. PMC5947728, F6

Proposed positive feedback loop for the regulation of PI3K/Akt and GnT‐V to promote HCC metastasis. During EMT, transcription factors (TFs) accumulate in the nuclei of cancer cells to activate GnT‐V expression. GnT‐V then leads to global alteration of β1,6‐branched glycans on cell surface molecules, including CD147/basigin, altering the response of cancer cells to their microenvironment, which consequently promotes metastasis. When the PI3K/Akt pathway is inhibited, GnT‐V expression decreases; furthermore, PI3K signaling is suppressed when the synthesis of β1,6‐GlcNAc‐branched N‐glycans catalyzed by GnT‐V is interrupted.

Automatic matches of the figure's words to Homo sapiens gene names (unchecked): PIK3R6, AKT1, PIK3CB, BSG, PIK3R5, PIK3R4, AKT2, AKT3, PIK3R3, PIK3CD, PIK3CA, MGAT5, PTK2, PIK3CG
